Pathway: isopentenyl diphosphate biosynthesis via DXP pathway
Organism: Nitrosomonas eutropha (strain DSM 101675 / C91 / Nm57)

Class: Isoprenoid biosynthesis

Sub-pathway: isopentenyl diphosphate from 1-deoxy-D-xylulose 5-phosphate
Step 1 of 6: 1-deoxy-D-xylulose 5-phosphate reductoisomerase, gene dxr (Neut_2029), UniProt Q0AEI0, EC 1.1.1.267
  1-deoxy-D-xylulose 5-phosphate + NADPH + H(+) => 2-C-methyl-D-erythritol 4-phosphate + NADP(+) [RHEA:13717]
  Cofactors: Mg(2+), Mn(2+)
  Function: Catalyzes the NADPH-dependent rearrangement and reduction of 1-deoxy-D-xylulose-5-phosphate (DXP) to 2-C-methyl-D-erythritol 4-phosphate (MEP).
  Evidence for the pathway: by sequence model
Step 2 of 6: 2-C-methyl-D-erythritol 4-phosphate cytidylyltransferase, gene ispD (Neut_1525), UniProt Q0AFW3, EC 2.7.7.60
  2-C-methyl-D-erythritol 4-phosphate + CTP + H(+) = 4-CDP-2-C-methyl-D-erythritol + diphosphate [RHEA:13429]
  Evidence for the pathway: by sequence model
Step 3 of 6: 4-diphosphocytidyl-2-C-methyl-D-erythritol kinase, gene ispE (Neut_1139), UniProt Q0AGY8, EC 2.7.1.148
  4-CDP-2-C-methyl-D-erythritol + ATP = 4-CDP-2-C-methyl-D-erythritol 2-phosphate + ADP + H(+) [RHEA:18437]
  Function: Catalyzes the phosphorylation of the position 2 hydroxy group of 4-diphosphocytidyl-2C-methyl-D-erythritol.
  Evidence for the pathway: by sequence model
Step 4 of 6: 2-C-methyl-D-erythritol 2,4-cyclodiphosphate synthase, gene ispF (Neut_1300), UniProt Q0AGI1, EC 4.6.1.12
  4-CDP-2-C-methyl-D-erythritol 2-phosphate = 2-C-methyl-D-erythritol 2,4-cyclic diphosphate + CMP [RHEA:23864]
  Cofactors: a divalent metal cation
  Evidence for the pathway: by sequence model
Step 5 of 6: 4-hydroxy-3-methylbut-2-en-1-yl diphosphate synthase (flavodoxin), gene ispG (Neut_2168), UniProt Q0AE42, EC 1.17.7.3
  (2E)-4-hydroxy-3-methylbut-2-enyl diphosphate + oxidized [flavodoxin] + H2O + 2 H(+) = 2-C-methyl-D-erythritol 2,4-cyclic diphosphate + reduced [flavodoxin] [RHEA:43604]
  Cofactors: [4Fe-4S] cluster
  Evidence for the pathway: by sequence model
